Pathway figure: G6PD in cancers
Paper: The Role of the Pentose Phosphate Pathway in Diabetes and Cancer. Tongxin Ge, et al. Front Endocrinol (Lausanne). 2020;11:365. PMC7296058, Figure 4
Possible Homo sapiens genes, matched automatically to the figure's text: PAK4, ID1, PTEN, KEAP1, CTNNB1, HNRNPK, BAG3, G6PD

Caption: Regulation of G6PD in cancers. Several signaling pathways have been identified to be responsible for promoting G6PD expression or activity in cancer cells. These signaling pathways interact with each other, adding complexity to the regulation of G6PD.
